Pathway: Fluid shear stress and atherosclerosis - Homo sapiens (human)
KEGG pathway hsa05418
Organism: Homo sapiens (human) (Eukaryotes > Animals > Mammals > Primates)
Class: Human Diseases > Cardiovascular disease

Shear stress represents the frictional force that the flow of blood exerts at the endothelial surface of the vessel wall and plays a central role in vascular biology and contributes to the progress of atherosclerosis. Sustained laminar flow with high shear stress upregulates expressions of endothelial cell (EC) genes and proteins that are protective against atherosclerosis. The key shear stress-induced transcription factors that govern the expression of these genes are Kruppel-like factor 2 (KLF2) and nuclear factor erythroid 2-like 2 (Nrf2). On the other hand, disturbed flow with associated reciprocating, low shear stress generally upregulates the EC genes and proteins that promote oxidative and inflammatory states in the artery wall, resulting in atherogenesis. Important transcriptional events that reflect this condition of ECs in disturbed flow include the activation of activator protein 1 (AP-1) and nuclear factor kappaB (NF-kappaB).

Interactions and regulation
  Tetrahydrobiopterin is linked to NOS3 (relation type not given).
  NOS3 activates Nitric oxide.
  Heparan sulfate/Chondroitin sulfate/Hyaluronate binds GPC1 group (GPC1, SDC1, SDC2, SDC4).
  GPC1 group indirectly activates the complex of NOS3 + CAV1/CAV2/CAV3 + CALML6 group (CALML6, CALML5, CALM1, CALM2, CALM3, CALML3, CALML4) + HSP90AA1/HSP90AB1/HSP90B1.
  Calcium cation indirectly activates NOS3.
  KEAP1 dissociates from NFE2L2.
  NFE2L2 induces expression of HMOX1, GSTO2 group (GSTO2, GSTA5, GSTT4, GSTA1, GSTA2, GSTA3, GSTA4, GSTM1, GSTM2, GSTM3, GSTM4, GSTM5, GSTP1, GSTT1, GSTT2, MGST1, MGST2, MGST3, GSTT2B, GSTO1), NQO1, SQSTM1, TXN2/TXN, NOS3, NPPC, ASS1, THBD and PLAT.
  PECAM1 indirectly activates PIK3CA group (PIK3CA, PIK3CB, PIK3CD, PIK3R1, PIK3R2, PIK3R3, P3R3URF-PIK3R3).
  PIK3CA group indirectly activates AKT3/AKT1/AKT2 and ITGA2B/ITGAV/ITGB3.
  AKT3/AKT1/AKT2 activates NOS3 by phosphorylation.
  ITGA2B/ITGAV/ITGB3 activates SRC.
  SRC activates PTK2 by phosphorylation.
  PTK2 indirectly activates AKT3/AKT1/AKT2.
  PTK2 activates ARHGEF2.
  ARHGEF2 activates RHOA.
  RHOA activates ACTB/ACTG1.
  The complex of CDH5 + KDR + CTNNB1 indirectly activates PRKAA1/PRKAA2 and PIK3CA group.
  MAP2K5 activates MAPK7 by phosphorylation.
  MAPK7 activates NFE2L2 by phosphorylation.
  MEF2A/MEF2C induces expression of KLF2.
  KLF2 induces expression of HMOX1, GSTO2 group, NQO1, SQSTM1, TXN2/TXN, NOS3, NPPC, ASS1, THBD and PLAT.
  KLF2 binds NFKB1/RELA.
  NFKB1/RELA induces expression of MMP2/MMP9, CTSL, CCL2, VCAM1, ICAM1, SELE, TNF, IL1A/IL1B, IFNG, PDGFA/PDGFB, EDN1 and VEGFA.
  NFE2L2 indirectly activates DUSP1.
  DUSP1 inhibits MAPK8/MAPK9/MAPK10 and MAPK14 group (MAPK14, MAPK11, MAPK13, MAPK12) by phosphorylation.
  MAPK14 group activates FOS/JUN by phosphorylation.
  FOS/JUN induces expression of MMP2/MMP9, CTSL, CCL2, VCAM1, ICAM1, SELE, TNF, IL1A/IL1B, IFNG, PDGFA/PDGFB, EDN1 and VEGFA.
  MAPK8/MAPK9/MAPK10 activates FOS/JUN by phosphorylation.
  The complex of CDH5 + PECAM1 + KDR indirectly activates ITGAV/ITGB3.
  ITGAV/ITGB3 indirectly activates NFKB1/RELA.
  TNFRSF1A indirectly activates MAP3K7 and MAP3K5.
  MAP3K7 activates CHUK/IKBKB/IKBKG by phosphorylation.
  CHUK/IKBKB/IKBKG indirectly activates NFKB1/RELA.
  MAP3K5 activates MAP2K7/MAP2K4 and MAP2K6/MAP2K4 by phosphorylation.
  MAP2K6/MAP2K4 activates MAPK14 group by phosphorylation.
  MAP2K7/MAP2K4 activates MAPK8/MAPK9/MAPK10 by phosphorylation.
  IL1R1/IL1R2 indirectly activates MAP3K7 and MAP3K5.
  TP53 binds SUMO4 group (SUMO4, SUMO3, SUMO2, SUMO1).
  BMP4 activates BMPR1A group (BMPR1A, BMPR1B, BMPR2, ACVR1, ACVR2A, ACVR2B).
  BMPR1A group indirectly activates the complex of NOX1 + CYBA + NCF1 + NCF2 + RAC1/RAC2/RAC3.
  The complex of NOX1 + CYBA + NCF1 + NCF2 + RAC1/RAC2/RAC3 indirectly activates Superoxide.
  Peroxynitrite indirectly activates PRKCZ.
  PRKCZ inhibits MAPK7 by phosphorylation.
  PRKCZ binds PIAS4.
  The complex of PIAS4 + PRKCZ activates the complex of TP53 + SUMO4 group.
  TP53 indirectly inhibits BCL2.

Genes
  AKT3 (10000): AKT serine/threonine kinase 3 [K04456; EC 2.7.11.1]
  CDH5 (1003): cadherin 5 [K06533]
  KLF2 (10365): KLF transcription factor 2 [K17845]
  P3R3URF-PIK3R3 (110117499): P3R3URF-PIK3R3 readthrough [K02649]
  CHUK (1147): component of inhibitor of nuclear factor kappa B kinase complex [K04467; EC 2.7.11.10]
  GSTO2 (119391): glutathione S-transferase omega 2 [K00799; EC 2.5.1.18]
  MAPK14 (1432): mitogen-activated protein kinase 14 [K04441; EC 2.7.11.24]
  CTNNB1 (1499): catenin beta 1 [K02105]
  CTSL (1514): cathepsin L [K01365; EC 3.4.22.15]
  CYBA (1535): cytochrome b-245 alpha chain [K08009]
  CALML6 (163688): calmodulin like 6 [K02183]
  NQO1 (1728): NAD(P)H quinone dehydrogenase 1 [K00355; EC 1.6.5.2]
  DUSP1 (1843): dual specificity phosphatase 1 [K21278; EC 3.1.3.16, 3.1.3.48]
  EDN1 (1906): endothelin 1 [K16366]
  AKT1 (207): AKT serine/threonine kinase 1 [K04456; EC 2.7.11.1]
  AKT2 (208): AKT serine/threonine kinase 2 [K04456; EC 2.7.11.1]
  GSTA5 (221357): glutathione S-transferase alpha 5 [K00799; EC 2.5.1.18]
  FOS (2353): Fos proto-oncogene, AP-1 transcription factor subunit [K04379]
  GSTT4 (25774): glutathione S-transferase theta 4 [K00799; EC 2.5.1.18]
  TXN2 (25828): thioredoxin 2 [K03671]
  NOX1 (27035): NADPH oxidase 1 [K08008]
  GPC1 (2817): glypican 1 [K08107]
  GSTA1 (2938): glutathione S-transferase alpha 1 [K00799; EC 2.5.1.18]
  GSTA2 (2939): glutathione S-transferase alpha 2 [K00799; EC 2.5.1.18]
  GSTA3 (2940): glutathione S-transferase alpha 3 [K00799; EC 2.5.1.18]
  GSTA4 (2941): glutathione S-transferase alpha 4 [K00799; EC 2.5.1.18]
  GSTM1 (2944): glutathione S-transferase mu 1 [K00799; EC 2.5.1.18]
  GSTM2 (2946): glutathione S-transferase mu 2 [K00799; EC 2.5.1.18]
  GSTM3 (2947): glutathione S-transferase mu 3 [K00799; EC 2.5.1.18]
  GSTM4 (2948): glutathione S-transferase mu 4 [K00799; EC 2.5.1.18]
  GSTM5 (2949): glutathione S-transferase mu 5 [K00799; EC 2.5.1.18]
  GSTP1 (2950): glutathione S-transferase pi 1 [K00799, K23790; EC 2.5.1.18, 2.5.1.18]
  GSTT1 (2952): glutathione S-transferase theta 1 [K00799; EC 2.5.1.18]
  GSTT2 (2953): glutathione S-transferase theta 2 (gene/pseudogene) [K00799; EC 2.5.1.18]
  HMOX1 (3162): heme oxygenase 1 [K00510; EC 1.14.14.18]
  HSP90AA1 (3320): heat shock protein 90 alpha family class A member 1 [K04079]
  HSP90AB1 (3326): heat shock protein 90 alpha family class B member 1 [K04079]
  ICAM1 (3383): intercellular adhesion molecule 1 [K06490]
  IFNG (3458): interferon gamma [K04687]
  IKBKB (3551): inhibitor of nuclear factor kappa B kinase subunit beta [K07209; EC 2.7.11.10]
  IL1A (3552): interleukin 1 alpha [K04383]
  IL1B (3553): interleukin 1 beta [K04519]
  IL1R1 (3554): interleukin 1 receptor type 1 [K04386]
  ITGA2B (3674): integrin subunit alpha 2b [K06476]
  ITGAV (3685): integrin subunit alpha V [K06487]
  ITGB3 (3690): integrin subunit beta 3 [K06493]
  JUN (3725): Jun proto-oncogene, AP-1 transcription factor subunit [K04448]
  KDR (3791): kinase insert domain receptor [K05098; EC 2.7.10.1]
  RHOA (387): ras homolog family member A [K04513]
  SUMO4 (387082): small ubiquitin like modifier 4 [K12160]
  MIR10A (406902): microRNA 10a [K16864]
  MIR10B (406903): microRNA 10b [K16864]
  MEF2A (4205): myocyte enhancer factor 2A [K09260]
  MEF2C (4208): myocyte enhancer factor 2C [K04454]
  MAP3K5 (4217): mitogen-activated protein kinase kinase kinase 5 [K04426; EC 2.7.11.25]
  MGST1 (4257): microsomal glutathione S-transferase 1 [K00799; EC 2.5.1.18]
  MGST2 (4258): microsomal glutathione S-transferase 2 [K00799; EC 2.5.1.18]
  MGST3 (4259): microsomal glutathione S-transferase 3 [K00799; EC 2.5.1.18]
  MMP2 (4313): matrix metallopeptidase 2 [K01398; EC 3.4.24.24]
  MMP9 (4318): matrix metallopeptidase 9 [K01403; EC 3.4.24.35]
  ASS1 (445): argininosuccinate synthase 1 [K01940; EC 6.3.4.5]
  NCF2 (4688): neutrophil cytosolic factor 2 [K08010]
  NFE2L2 (4780): NFE2 like bZIP transcription factor 2 [K05638]
  NFKB1 (4790): nuclear factor kappa B subunit 1 [K02580]
  NOS3 (4846): nitric oxide synthase 3 [K13242; EC 1.14.13.39]
  NPPC (4880): natriuretic peptide C [K12336]
  PDGFA (5154): platelet derived growth factor subunit A [K04359]
  PDGFB (5155): platelet derived growth factor subunit B [K04359, K17386]
  PIAS4 (51588): protein inhibitor of activated STAT 4 [K16065; EC 2.3.2.27]
  PECAM1 (5175): platelet and endothelial cell adhesion molecule 1 [K06471]
  CALML5 (51806): calmodulin like 5 [K02183]
  PIK3CA (5290): phosphatidylinositol-4,5-bisphosphate 3-kinase catalytic subunit alpha [K00922; EC 2.7.1.153]
  PIK3CB (5291): phosphatidylinositol-4,5-bisphosphate 3-kinase catalytic subunit beta [K00922; EC 2.7.1.153]
  PIK3CD (5293): phosphatidylinositol-4,5-bisphosphate 3-kinase catalytic subunit delta [K00922; EC 2.7.1.153]
  PIK3R1 (5295): phosphoinositide-3-kinase regulatory subunit 1 [K02649]
  PIK3R2 (5296): phosphoinositide-3-kinase regulatory subunit 2 [K02649]
  PLAT (5327): plasminogen activator, tissue type [K01343; EC 3.4.21.68]
  PRKAA1 (5562): protein kinase AMP-activated catalytic subunit alpha 1 [K07198; EC 2.7.11.31]
  PRKAA2 (5563): protein kinase AMP-activated catalytic subunit alpha 2 [K07198; EC 2.7.11.31]
  PRKCZ (5590): protein kinase C zeta [K18952; EC 2.7.11.13]
  MAPK7 (5598): mitogen-activated protein kinase 7 [K04464; EC 2.7.11.24]
  MAPK8 (5599): mitogen-activated protein kinase 8 [K04440; EC 2.7.11.24]
  MAPK11 (5600): mitogen-activated protein kinase 11 [K04441; EC 2.7.11.24]
  MAPK9 (5601): mitogen-activated protein kinase 9 [K04440; EC 2.7.11.24]
  MAPK10 (5602): mitogen-activated protein kinase 10 [K04440; EC 2.7.11.24]
  MAPK13 (5603): mitogen-activated protein kinase 13 [K04441; EC 2.7.11.24]
  MAP2K5 (5607): mitogen-activated protein kinase kinase 5 [K04463; EC 2.7.12.2]
  MAP2K6 (5608): mitogen-activated protein kinase kinase 6 [K04433; EC 2.7.12.2]
  MAP2K7 (5609): mitogen-activated protein kinase kinase 7 [K04431; EC 2.7.12.2]
  PTK2 (5747): protein tyrosine kinase 2 [K05725; EC 2.7.10.2]
  RAC1 (5879): Rac family small GTPase 1 [K04392]
  RAC2 (5880): Rac family small GTPase 2 [K07860]
  RAC3 (5881): Rac family small GTPase 3 [K07861]
  TRPV4 (59341): transient receptor potential cation channel subfamily V member 4 [K04973]
  BCL2 (596): BCL2 apoptosis regulator [K02161]
  RELA (5970): RELA proto-oncogene, NF-kB subunit [K04735]
  ACTB (60): actin beta [K05692]
  MAPK12 (6300): mitogen-activated protein kinase 12 [K04441; EC 2.7.11.24]
  CCL2 (6347): C-C motif chemokine ligand 2 [K14624]
  SDC1 (6382): syndecan 1 [K06257]
  SDC2 (6383): syndecan 2 [K16336]
  SDC4 (6385): syndecan 4 [K16338]
  SELE (6401): selectin E [K06494]
  MAP2K4 (6416): mitogen-activated protein kinase kinase 4 [K04430; EC 2.7.12.2]
  BMP4 (652): bone morphogenetic protein 4 [K04662]
  NCF1 (653361): neutrophil cytosolic factor 1 [K08011]
  GSTT2B (653689): glutathione S-transferase theta 2B [K00799; EC 2.5.1.18]
  BMPR1A (657): bone morphogenetic protein receptor type 1A [K04673; EC 2.7.11.30]
  BMPR1B (658): bone morphogenetic protein receptor type 1B [K13578; EC 2.7.11.30]
  BMPR2 (659): bone morphogenetic protein receptor type 2 [K04671; EC 2.7.11.30]
  SUMO3 (6612): small ubiquitin like modifier 3 [K12160]
  SUMO2 (6613): small ubiquitin like modifier 2 [K12160]
  SRC (6714): SRC proto-oncogene, non-receptor tyrosine kinase [K05704; EC 2.7.10.2]
  MAP3K7 (6885): mitogen-activated protein kinase kinase kinase 7 [K04427; EC 2.7.11.25]
  THBD (7056): thrombomodulin [K03907]
  ACTG1 (71): actin gamma 1 [K05692]
  TNF (7124): tumor necrosis factor [K03156]
  TNFRSF1A (7132): TNF receptor superfamily member 1A [K03158]
  TP53 (7157): tumor protein p53 [K04451]
  HSP90B1 (7184): heat shock protein 90 beta family member 1 [K09487]
  TXN (7295): thioredoxin [K03671]
  SUMO1 (7341): small ubiquitin like modifier 1 [K12160]
  VCAM1 (7412): vascular cell adhesion molecule 1 [K06527]
  VEGFA (7422): vascular endothelial growth factor A [K05448]
  IL1R2 (7850): interleukin 1 receptor type 2 [K04387]
  CALM1 (801): calmodulin 1 [K02183]
  CALM2 (805): calmodulin 2 [K02183]
  CALM3 (808): calmodulin 3 [K02183]
  CALML3 (810): calmodulin like 3 [K02183]
  PIK3R3 (8503): phosphoinositide-3-kinase regulatory subunit 3 [K02649]
  IKBKG (8517): inhibitor of nuclear factor kappa B kinase regulatory subunit gamma [K07210]
  CAV1 (857): caveolin 1 [K06278]
  CAV2 (858): caveolin 2 [K12958]
  CAV3 (859): caveolin 3 [K12959]
  SQSTM1 (8878): sequestosome 1 [K14381]
  ACVR1 (90): activin A receptor type 1 [K04675; EC 2.7.11.30]
  ARHGEF2 (9181): Rho/Rac guanine nucleotide exchange factor 2 [K12791]
  CALML4 (91860): calmodulin like 4 [K02183]
  ACVR2A (92): activin A receptor type 2A [K04670; EC 2.7.11.30]
  ACVR2B (93): activin A receptor type 2B [K13596; EC 2.7.11.30]
  GSTO1 (9446): glutathione S-transferase omega 1 [K00799; EC 2.5.1.18]
  KEAP1 (9817): kelch like ECH associated protein 1 [K10456]

Compounds on the reference map, across all species
Calcium cation; Tetrahydrobiopterin; Hyaluronate; Nitric oxide; Chondroitin sulfate; Superoxide; Heparan sulfate; Peroxynitrite

Drugs
  Sotatercept (USAN/INN); Cibotercept (USAN/INN)

Related pathways
  MAPK signaling pathway; NF-kappa B signaling pathway; PI3K-Akt signaling pathway; Apoptosis; Vascular smooth muscle contraction; Focal adhesion; Cell adhesion molecule (CAM) interaction; Leukocyte transendothelial migration

References
  Nigro P et al. Flow shear stress and atherosclerosis: a matter of site specificity. Antioxid Redox Signal 15:1405-14 (2011) doi:10.1089/ars.2010.3679
  McSweeney SR et al. Nrf2 as an Endothelial Mechanosensitive Transcription Factor: Going With the Flow. Hypertension 67:20-9 (2016) doi:10.1161/HYPERTENSIONAHA.115.06146
  Heo KS et al. Disturbed-flow-mediated vascular reactive oxygen species induce endothelial dysfunction. Circ J 75:2722-30 (2011) doi:10.1253/circj.CJ-11-1124
  Wild J et al. Rubbing salt into wounded endothelium: sodium potentiates proatherogenic effects of TNF-alpha under non-uniform shear stress. Thromb Haemost 112:183-95 (2014) doi:10.1160/TH13-11-0908
  Noguchi N and Jo H. Redox going with vascular shear stress. Antioxid Redox Signal 15:1367-8 (2011) doi:10.1089/ars.2011.4011
  Li X et al. Shear stress in atherosclerotic plaque determination. DNA Cell Biol 33:830-8 (2014) doi:10.1089/dna.2014.2480
  Chatzizisis YS et al. Role of endothelial shear stress in the natural history of coronary atherosclerosis and vascular remodeling: molecular, cellular, and vascular behavior. J Am Coll Cardiol 49:2379-93 (2007) doi:10.1016/j.jacc.2007.02.059
  Lu D and Kassab GS. Role of shear stress and stretch in vascular mechanobiology. J R Soc Interface 8:1379-85 (2011) doi:10.1098/rsif.2011.0177
  Givens C and Tzima E. Endothelial Mechanosignaling: Does One Sensor Fit All? Antioxid Redox Signal 25:373-88 (2016) doi:10.1089/ars.2015.6493
  Paravicini TM and Touyz RM. Redox signaling in hypertension. Cardiovasc Res 71:247-58 (2006) doi:10.1016/j.cardiores.2006.05.001
  Boon RA and Horrevoets AJ. Key transcriptional regulators of the vasoprotective effects of shear stress. Hamostaseologie 29:39-40, 41-3 (2009)
  Bryan MT et al. Mechanoresponsive networks controlling vascular inflammation. Arterioscler Thromb Vasc Biol 34:2199-205 (2014) doi:10.1161/ATVBAHA.114.303424
  Brown AJ et al. Role of biomechanical forces in the natural history of coronary atherosclerosis. Nat Rev Cardiol 13:210-20 (2016) doi:10.1038/nrcardio.2015.203
  Zhou J et al. Shear stress-initiated signaling and its regulation of endothelial function. Arterioscler Thromb Vasc Biol 34:2191-8 (2014) doi:10.1161/ATVBAHA.114.303422
  Liu HB et al. Mechanosensitive properties in the endothelium and their roles in the regulation of endothelial function. J Cardiovasc Pharmacol 61:461-70 (2013) doi:10.1097/FJC.0b013e31828c0933
  Boon RA et al. KLF2-induced actin shear fibers control both alignment to flow and JNK signaling in vascular endothelium. Blood 115:2533-42 (2010) doi:10.1182/blood-2009-06-228726
  Whyte JJ and Laughlin MH. The effects of acute and chronic exercise on the vasculature. Acta Physiol (Oxf) 199:441-50 (2010) doi:10.1111/j.1748-1716.2010.02127.x
  Quillon A et al. Endothelium microenvironment sensing leading to nitric oxide mediated vasodilation: a review of nervous and biomechanical signals. Nitric Oxide 45:20-6 (2015) doi:10.1016/j.niox.2015.01.006
  Sorescu GP et al. Bone morphogenic protein 4 produced in endothelial cells by oscillatory shear stress induces monocyte adhesion by stimulating reactive oxygen species production from a nox1-based NADPH oxidase. Circ Res 95:773-9 (2004) doi:10.1161/01.RES.0000145728.22878.45
  Hopkins PN. Molecular biology of atherosclerosis. Physiol Rev 93:1317-542 (2013) doi:10.1152/physrev.00004.2012
  Johnson BD et al. Mechanotransduction of shear in the endothelium: basic studies and clinical implications. Vasc Med 16:365-77 (2011) doi:10.1177/1358863X11422109
  Hu LS et al. Current concepts on the role of nitric oxide in portal hypertension. World J Gastroenterol 19:1707-17 (2013) doi:10.3748/wjg.v19.i11.1707
  Collins C et al. Localized tensional forces on PECAM-1 elicit a global mechanotransduction response via the integrin-RhoA pathway. Curr Biol 22:2087-94 (2012) doi:10.1016/j.cub.2012.08.051
  Conway DE and Schwartz MA. Flow-dependent cellular mechanotransduction in atherosclerosis. J Cell Sci 126:5101-9 (2013) doi:10.1242/jcs.138313
  Chen J et al. alphavbeta3 Integrins Mediate Flow-Induced NF-kappaB Activation, Proinflammatory Gene Expression, and Early Atherogenic Inflammation. Am J Pathol 185:2575-89 (2015) doi:10.1016/j.ajpath.2015.05.013
  Nigro P et al. PKCzeta decreases eNOS protein stability via inhibitory phosphorylation of ERK5. Blood 116:1971-9 (2010) doi:10.1182/blood-2010-02-269134
